Organism: Homo sapiens
Source: CORUM
Cell line: HEK293 cells
Purification: anti tag coimmunoprecipitation
Reference: PMID 31328806

Subunits (3):
- VGLL4 (vestigial like family member 4): Transcription cofactor vestigial-like protein 4
- MYOD1 (myogenic differentiation 1): Myoblast determination protein 1
- TEAD4 (TEA domain transcription factor 4): Transcriptional enhancer factor TEF-3

Complex: MYOD1-TEAD4-VGLL4 complex
The MYOD1-TEAD4-VGLL4 complex drives the expression of MyoG to initiate muscle satellite cell (MuSC) differentiation. MuSCs are resident adult stem cells that are activated after muscle injury and have the differentiation ability to form myotubes
Functions: positive regulation of myoblast differentiation; positive regulation of DNA-templated transcription
